Pitrm1 (MGI:MGI:1916867)
Organism: Mus musculus
Type: Gene Ontology causal activity model

Other statements:
- Pitrm1 (located in mitochondrion) [PMID 18614015]